Organism: Arabidopsis thaliana
Source: AraCyc PMN 17

Reaction steps:
1. 9'-cis-neoxanthin + dioxygen => 2-cis,4-trans-xanthoxin + (3S,5R,6R)-3,5-dihydroxy-6,7-didehydro-5,6-dihydro-12'-apo-β-caroten-12'-al (EC 1.13.11.51)
   enzyme: 9-cis-epoxycarotenoid dioxygenase, encoded by NCED9 (AT1G78390), NCED2 (AT4G18350), NCED3 (AT3G14440), NCED6 (AT3G24220); evidence: PMID 11532178
   enzyme: 7¹-hydroxychlorophyll a reductase, encoded by HCAR (AT1G04620); located in chloroplast; evidence: PMID 21934147. Note: HCAR is a 7¹-hydroxychlorophyll a reductase based both on the elevated levels of71-hydroxychlorophyll a that can be detected in hcar mutants and on enzyme assays performed using recombinant protein expressed in E.coli [PMID 21934147]. HCAR localizes to the chloroplast and a truncated version of the protein lacking the putative transit sequence was used for the enzyme assays [PMID 21934147]. HCAR appears to associate with FAD and with an iron-sulfur cluster of undetermined stoichiometry to date. The difficult reductive elimination of a hydroxyl group reaction that is catalyzed by this enzyme appears to require the use of ferredoxin as a reducing agent [PMID 21934147].
   enzyme: 9-cis-epoxycarotenoid dioxygenase, encoded by AT4G19170, AT1G30100
2. 2-cis,4-trans-xanthoxin + NAD+ => (+)-cis-abscisic aldehyde + NADH + H+ (EC 1.1.1.288)
   enzyme: xanthoxin dehydrogenase, encoded by ABA2 (AT1G52340); evidence: PMID 9159947, 12172025, 0012417697. Note: The Arabidopsis thaliana ABA2 gene was initially studied through the biochemical characterization of several aba mutant alleles. The study of aba2-1 in particular reported a biosynthetic defect in the conversion of xanthoxin to abscisic acid (ABA) [PMID 9159947]. However, the authors of this study were not able to clearly define whether ABA2 was the only enzyme involved in the three-step catalytic conversion. In a later study, ABA2 was recombinantly expressed in E.coli where it was shown to catalyze the NAD-dependent conversion of xanthoxin to abscisic aldehyde [PMID 12172025]. In the same study, ABA2 was shown to be consitutively expressed throughout the plant and to not be upregulated in response to osmotic stress.
   enzyme: xanthoxin dehydrogenase, encoded by AT3G42960, AT3G51680
3. (+)-cis-abscisic aldehyde + H2O + dioxygen => H+ + 2-cis-abscisate + hydrogen peroxide (EC 1.2.3.14)
   enzyme: abscisic aldehyde oxidase, encoded by AAO3 (AT2G27150.1)

Genes (14): NCED9, NCED2, NCED3, HCAR, NCED6, NCED4, NCED5, ABA2, ATA1, SDR2, AAO3, AT3G26770, AT3G26760, ABA4

This is the pathway abscisic acid biosynthesis

Identifier: PWY-695
Pathway class: Abscisic Acid Biosynthesis
Linked pathways: 2-cis-abscisate -> abscisic acid degradation to phaseic acid -> abscisic acid degradation by glucosylation
Expected taxonomic range: Embryophyta
References: PMID 15862093, 12692318

Summary:
Supporting evidence for this pathway in Arabidopsis thaliana col: This pathway is on the list of Ubiquitous Plant Pathways (UPP) that was generated for the COMET project, which includes pathways that are thought to be present in all or most land plants. All UPP pathways are automatically imported into databases regardless of Pathologic predictions. Summary from MetaCyc: Abscisic acid (ABA) is an isoprenoid plant hormone that was initially thought to be a signaling molecule whose accumulation induces the abscission of leaves (abscission is the process by which a plant drops one or more of its parts, such as a leaf, fruit, flower or seed), hence its name. Now, however, it is known that abscission is usually regulated by ethylene, and abscisic acid is involved in the process only in a small number of plants. In most plants the accumulation of ABA appears to be a signal for other processes. In seeds, ABA plays a dual role in embryo growth during developmen. In early embryogenesis ABA prevents seed abortion and promotes embryo growth [PMID 12417697, 14716564]. In contrast, during late embryogenesis, when the hormone level increases, ABA blocks the embryo growth by counteracting the action of gibberellin to promote germination [PMID 10759503, 11124119]. In other tissues ABA-mediated signalling plays an important part in plant responses to environmental stress and plant pathogens, such as development of desiccation tolerance [PMID 10611388, 11842158, 11779861, 12221975], suppression of vivipary [PMID 10753527, 11124119, 15363412], and water stress-induced closure of stomata [PMID 11559734, 12834401]. In plants, abscisic acid is synthesized from C40 carotenoids. The C15 backbone of ABA is formed after the oxidative cleavage of 9'-cis-neoxanthin, and the final molecule is formed by two additional reactions, a dehydrogenase and an oxidoreductase, as described in this pathway [PMID 12692318, 15862093]. In some plant pathogenic fungi ABA is synthesized a different biosynthetic route that involves the direct cyclization of C15 terpenoid (sesquiterpene) [PMID 10945263, 11129578, 15618629, 15464154, 15240257].
